Vmn1r237 (MGI:MGI:2159637)
Organism: Mus musculus
Type: Gene Ontology causal activity model

Annotated activities:
- Vmn1r237 acts causally upstream of or within response to pheromone [PMID 11802169]
- Vmn1r237 has pheromone binding [PMID 11802169]
- Vmn1r237 has pheromone receptor activity [PMID 11802169]
Other statements:
- Vmn1r237 (located in plasma membrane) [PMID 11802169]